MNXR195176: laccase

Reaction: 1,2-phenylenediamine + O2 = Acceptor + 2 H2O
Not balanced or not checked.
Compounds:
- 1,2-phenylenediamine (MNXM32202; chebi:34043), C6H8N2, charge 0, SMILES NC1=CC=CC=C1N
- O2 (MNXM735438; chebi:15379), O2, charge 0, SMILES O=O
- Acceptor (MNXM8975; keggC:C00028)
- H2O (WATER; mnx:WATER), H2O, charge 0, SMILES [H]O[H]
EC numbers: 1.10.3.2 (laccase)

The same reaction in each source database:
- SABIO-RK 15792: O2 + 1,2-Diaminobenzene = 2 H2O + Oxidized donor
